Reaction catalysed:
- propanoate + ATP = propanoyl phosphate + ADP
Rhea reactions: propanoate + ATP = propanoyl phosphate + ADP (RHEA:23148)
Cofactors recorded on its proteins: Mg(2+) (12)
Pathways recorded on its proteins:
- Amino-acid degradation; L-threonine degradation via propanoate pathway; propanoate from L-threonine (12)
- Polyol metabolism; 1,2-propanediol degradation (10)
- Organic acid metabolism; propanoate degradation (1)

Swiss-Prot proteins (22 in 18 organisms):
- Citrobacter freundii: pduW (B1VB81)
- Citrobacter koseri (strain ATCC BAA-895 / CDC 4225-83 / SGSC4696): pduW (A8AEL8), tdcD (A8AQ07)
- Citrobacter rodentium (strain ICC168) (Citrobacter freundii biotype 4280): pduW (D2TPS5)
- Edwardsiella piscicida: tdcD (D0ZE10)
- Enterobacter sp. (strain 638): tdcD (A4WEU0)
- Escherichia coli (strain K12): tdcD (P11868)
- Escherichia coli O157:H7: tdcD (Q8XAF1)
- Escherichia coli O6:H1 (strain CFT073 / ATCC 700928 / UPEC): tdcD (P59244)
- Escherichia fergusonii (strain ATCC 35469 / DSM 13698 / CCUG 18766 / IAM 14443 / JCM 21226 / LMG 7866 / NBRC 102419 / NCTC 12128 / CDC 0568-73): pduW (B7LTX5)
- Klebsiella pneumoniae subsp. pneumoniae (strain ATCC 700721 / MGH 78578): pduW (A6TDE9)
- Klebsiella variicola (strain 342) (Klebsiella pneumoniae): pduW (B5XUR6), tdcD (B5XVZ8)
- Salmonella agona (strain SL483): tdcD (B5F6P9)
- Salmonella paratyphi C (strain RKS4594): pduW (C0Q1L8)
- Salmonella typhi: tdcD (Q8Z3K5)
- Salmonella typhimurium (strain D23580): tdcD (C9XHG0)
- Salmonella typhimurium (strain LT2 / SGSC1412 / ATCC 700720): pduW (P74879), tdcD (O06961)
- Tolumonas auensis (strain DSM 9187 / NBRC 110442 / TA 4): pduW (C4LFE6)
- Yersinia enterocolitica serotype O:8 / biotype 1B (strain NCTC 13174 / 8081): pduW (A1JTT9), tdcD (A1JIM9)

This is EC 2.7.2.15, propionate kinase.
Other names: propionate/acetate kinase
Class: Transferases (EC 2.-.-.-) > Transferring phosphorus-containing groups (EC 2.7.-.-) > Phosphotransferases with a carboxy group as acceptor (EC 2.7.2.-)
Comments:
- Both propanoate and acetate can act as a substrate.
- Involved in the anaerobic degradation of L-threonine in bacteria.
- Both this enzyme and EC 2.7.2.1 play important roles in the production of propanoate.
